A glycan

[Properties]
  Mass: 1500.4
  Composition: (Gal)3 (GlcNAc)3 (LFuc)1 (S)3

Name of this glycan: (Gal)3 (GlcNAc)3 (LFuc)1 (S)3
KEGG glycan G04965

[Cross-references]
  CCSD
  GlyTouCan: G51385HQ
  JCGGDB: JCGG-STR011321
